Revisiting the role of MRGPRX2 on hypersensitivity reactions to neuromuscular blocking drugs
Revisiting the role of MRGPRX2 on hypersensitivity reactions to neuromuscular blocking drugs. Hydar Ali. Curr Opin Immunol. ;72:65-71. PMC9634493, F1

Potential mechanism for NMBD–mediated anaphylaxis. (a) Most individuals that develop anaphylaxis to NMBDs generate IgE antibodies, which bind to their cell surface high affinity receptors (FcεRI) mainly on mast cells (also basophils not shown). Subsequent administration of the drug results in the cross-linking of FcεRI-bound IgE leading to massive histamine release, which is responsible for the manifestations of anaphylaxis. (b) IgG antibodies are also be generated in response to certain NMBDs. These antibodies bind to FcγRI on the surface of basophils, macrophages and neutrophils. Subsequent exposure to the drug leads to immune complex formation and activation of FcγRI, resulting in the generation of PAF. This pathway could aggravate IgE-mediated anaphylaxis or could form the underlying mechanism of anaphylaxis in the absence of IgE []. (c) It has been proposed that activation of cutaneous MCs by NMBDs via MRGPRX2 and the subsequent mediator release leads to pseudoallergy. Whether or not this pathway plays an important role in NMBD-induced anaphylaxis remains to be confirmed. NMBDs that activate cutaneous MCs via MRGPRX2 likely cause local erythema and swelling (injection site reaction) due to histamine release.

Automatic matches of the figure's words to Homo sapiens gene names (unchecked): IGHE, FCER1A, MS4A2, NAA10, SPACA9, SPG21, PCLAF, MRGPRX2
